Emerging role of SENP1 in tumorigenesis and cancer therapy
Emerging role of SENP1 in tumorigenesis and cancer therapy. Min Lin, et al. Front Pharmacol. 2024;15(NA). PMC10882314, F2

The function and signaling pathway of SENP1 in various cancers

Candidate Homo sapiens genes, from OCR of the figure and alias matching: BAX, UBE2T, SIRT3, STAT3, MMP2, HIF1A, MMP9, SENP1, GATA1, ZEB1, HK2, METTL3, MYC, FGFR1
